Transcriptomics of Desiccation Tolerance in the Streptophyte Green Alga Klebsormidium Reveal a Land Plant-Like Defense Reaction
Transcriptomics of Desiccation Tolerance in the Streptophyte Green Alga Klebsormidium Reveal a Land Plant-Like Defense Reaction. Andreas Holzinger, et al. PLoS One. 2014;9(10):e110630. PMC4207709, F4

(A) Terpenoid backbone synthesis, the cytosolic mevalonate pathway is inhibited. (B) Carotenoid biosynthesis is up-regulated.
